Organism: Bacillus cytotoxicus (strain DSM 22905 / CIP 110041 / 391-98 / NVH 391-98)

Sub-pathway: 5-amino-1-(5-phospho-D-ribosyl)imidazole from N(2)-formyl-N(1)-(5-phospho-D-ribosyl)glycinamide
Step 1 of 2: Phosphoribosylformylglycinamidine synthase subunit PurL, gene purL (Bcer98_0273), UniProt A7GKH8, EC 6.3.5.3
  N(2)-formyl-N(1)-(5-phospho-beta-D-ribosyl)glycinamide + L-glutamine + ATP + H2O = 2-formamido-N(1)-(5-O-phospho-beta-D-ribosyl)acetamidine + L-glutamate + ADP + phosphate + H(+) [RHEA:17129]
  Location: Cytoplasm
  Function: Part of the phosphoribosylformylglycinamidine synthase complex involved in the purines biosynthetic pathway. Catalyzes the ATP-dependent conversion of formylglycinamide ribonucleotide (FGAR) and glutamine to yield formylglycinamidine ribonucleotide (FGAM) and glutamate. The FGAM synthase complex is composed of three subunits. PurQ produces an ammonia molecule by converting glutamine to glutamate. PurL transfers the ammonia molecule to FGAR to form FGAM in an ATP-dependent manner. PurS interacts with PurQ and PurL and is thought to assist in the transfer of the ammonia molecule from PurQ to PurL.
  Evidence for the pathway: by sequence model
Step 1 of 2: Phosphoribosylformylglycinamidine synthase subunit PurQ, gene purQ (Bcer98_0272), UniProt A7GKH7, EC 6.3.5.3, 3.5.1.2
  N(2)-formyl-N(1)-(5-phospho-beta-D-ribosyl)glycinamide + L-glutamine + ATP + H2O = 2-formamido-N(1)-(5-O-phospho-beta-D-ribosyl)acetamidine + L-glutamate + ADP + phosphate + H(+) [RHEA:17129]
  L-glutamine + H2O = L-glutamate + NH4(+) [RHEA:15889]
  Location: Cytoplasm
  Function: Part of the phosphoribosylformylglycinamidine synthase complex involved in the purines biosynthetic pathway. Catalyzes the ATP-dependent conversion of formylglycinamide ribonucleotide (FGAR) and glutamine to yield formylglycinamidine ribonucleotide (FGAM) and glutamate. The FGAM synthase complex is composed of three subunits. PurQ produces an ammonia molecule by converting glutamine to glutamate. PurL transfers the ammonia molecule to FGAR to form FGAM in an ATP-dependent manner. PurS interacts with PurQ and PurL and is thought to assist in the transfer of the ammonia molecule from PurQ to PurL.
  Evidence for the pathway: by sequence model
Step 2 of 2: Phosphoribosylformylglycinamidine cyclo-ligase, gene purM (Bcer98_0275), UniProt A7GKI0, EC 6.3.3.1
  2-formamido-N(1)-(5-O-phospho-beta-D-ribosyl)acetamidine + ATP = 5-amino-1-(5-phospho-beta-D-ribosyl)imidazole + ADP + phosphate + H(+) [RHEA:23032]
  Location: Cytoplasm
  Evidence for the pathway: by sequence model

Sub-pathway: 5-amino-1-(5-phospho-D-ribosyl)imidazole-4-carboxamide from 5-amino-1-(5-phospho-D-ribosyl)imidazole-4-carboxylate
Step 1 of 2: Phosphoribosylaminoimidazole-succinocarboxamide synthase, gene purC (Bcer98_0270), UniProt A7GKH5, EC 6.3.2.6
  5-amino-1-(5-phospho-D-ribosyl)imidazole-4-carboxylate + L-aspartate + ATP = (2S)-2-[5-amino-1-(5-phospho-beta-D-ribosyl)imidazole-4-carboxamido]succinate + ADP + phosphate + 2 H(+) [RHEA:22628]
  Evidence for the pathway: by sequence model

Sub-pathway: 5-formamido-1-(5-phospho-D-ribosyl)imidazole-4-carboxamide from 5-amino-1-(5-phospho-D-ribosyl)imidazole-4-carboxamide (10-formyl THF route)
Step 1 of 1: Bifunctional purine biosynthesis protein PurH, gene purH (Bcer98_0277), UniProt A7GKI2, EC 2.1.2.3, 3.5.4.10
  (6R)-10-formyltetrahydrofolate + 5-amino-1-(5-phospho-beta-D-ribosyl)imidazole-4-carboxamide = 5-formamido-1-(5-phospho-D-ribosyl)imidazole-4-carboxamide + (6S)-5,6,7,8-tetrahydrofolate [RHEA:22192]
  IMP + H2O = 5-formamido-1-(5-phospho-D-ribosyl)imidazole-4-carboxamide [RHEA:18445]
  Evidence for the pathway: by sequence model

Sub-pathway: IMP from 5-formamido-1-(5-phospho-D-ribosyl)imidazole-4-carboxamide
Step 1 of 1: Bifunctional purine biosynthesis protein PurH, gene purH (Bcer98_0277), UniProt A7GKI2, EC 2.1.2.3, 3.5.4.10
  (6R)-10-formyltetrahydrofolate + 5-amino-1-(5-phospho-beta-D-ribosyl)imidazole-4-carboxamide = 5-formamido-1-(5-phospho-D-ribosyl)imidazole-4-carboxamide + (6S)-5,6,7,8-tetrahydrofolate [RHEA:22192]
  IMP + H2O = 5-formamido-1-(5-phospho-D-ribosyl)imidazole-4-carboxamide [RHEA:18445]
  Evidence for the pathway: by sequence model

Pathway: IMP biosynthesis via de novo pathway (purine metabolism) in Bacillus cytotoxicus (strain DSM 22905 / CIP 110041 / 391-98 / NVH 391-98).
